Reaction: NADP+ + Benzene dihydrodiol <-> H+ + NADPH + Catechol (SABIO-RK)
MetaNetX Reaction: MNXR132911

Homo sapiens: trans-1,2-dihydrobenzene-1,2-diol dehydrogenase (EC 1.3.1.20). Source: Expression and Characterization of Four Recombinant Human Dihydrodiol Dehydrogenase Isoforms: Oxidation of trans-7,8-Dihydroxy-7,8-dihydrobenzo[alpha]pyrene to the Activated o-Quinone Metabolite Benzo[alpha]pyrene-7,8-dione (PMID 9578563).
  NADP+ + Benzene dihydrodiol => NADPH + Catechol; tissue Hep-G2 cell; recombinant; pH 7.4, 25 °C; kcat 0.03333 s^-1, kcat/Km(Benzene dihydrodiol) 2000 M^-1 s^-1, concentration(NADP+) 0.0023 M, Km(Benzene dihydrodiol) 1.7e-05 M
  Benzene dihydrodiol + NADP+ => Catechol + NADPH; tissue Hep-G2 cell; recombinant; pH 7.4, 25 °C; kcat/Km(Benzene dihydrodiol) 46.67 M^-1 s^-1, Km(Benzene dihydrodiol) 0.00032 M, kcat 0.015 s^-1, concentration(NADP+) 0.0023 M
Homo sapiens: trans-1,2-dihydrobenzene-1,2-diol dehydrogenase (EC 1.3.1.20), AKR1C1 (Q04828). Source: Expression and Characterization of Four Recombinant Human Dihydrodiol Dehydrogenase Isoforms: Oxidation of trans-7,8-Dihydroxy-7,8-dihydrobenzo[alpha]pyrene to the Activated o-Quinone Metabolite Benzo[alpha]pyrene-7,8-dione (PMID 9578563).
  NADP+ + Benzene dihydrodiol => NADPH + Catechol; tissue Hep-G2 cell; recombinant; pH 7.4, 25 °C; kcat/Km(Benzene dihydrodiol) 316.7 M^-1 s^-1, concentration(NADP+) 0.0023 M, Km(Benzene dihydrodiol) 0.00015 M, kcat 0.04833 s^-1
Macaca fuscata fuscata: trans-1,2-dihydrobenzene-1,2-diol dehydrogenase (EC 1.3.1.20), DHDH (Q7JK39). Source: Cloning and sequencing of the cDNA species for mammalian dimeric dihydrodiol dehydrogenases (PMID 10477285).
  NADP+ + Benzene dihydrodiol => H+ + Catechol + NADPH; tissue kidney; rate law Ordered Bi Bi; recombinant; pH 10, 25 °C; Vmax 0.0002667 mol s^-1 g^-1, concentration(NADP+) 0.00025 M, Km(Benzene dihydrodiol) 0.0009 M
Mus musculus: With NAD(+) or NADP(+) as acceptor (EC 1.1.1). Source: Mouse liver dihydrodiol dehydrogenases. Identity of the predominant and a minor form with 17 beta-hydroxysteroid dehydrogenase and aldehyde reductase (PMID 3276326).
  NADP+ + Benzene dihydrodiol => NADPH + H+ + Catechol; tissue liver; pH 10, 25 °C; Vmax 9.167e-06 mol s^-1 g^-1, concentration(NADP+) 0.00025 M, Km(Benzene dihydrodiol) 0.005 M
  NADP+ + Benzene dihydrodiol => NADPH + H+ + Catechol; tissue liver; pH 10, 25 °C; concentration(Benzene dihydrodiol) 0.0018 M, Km(NADP+) 1e-05 M
  Benzene dihydrodiol + NADP+ => Catechol + NADPH + H+; tissue liver; pH 10, 25 °C; Km(Benzene dihydrodiol) 0.0053 M, concentration(NADP+) 0.00025 M
Mus musculus: With NAD(+) or NADP(+) as acceptor (EC 1.1.1), Akr1c21 (Q91WR5). Source: Mouse liver dihydrodiol dehydrogenases. Identity of the predominant and a minor form with 17 beta-hydroxysteroid dehydrogenase and aldehyde reductase (PMID 3276326).
  Benzene dihydrodiol + NADP+ => Catechol + H+ + NADPH; tissue liver; pH 10, 25 °C; Km(Benzene dihydrodiol) 0.00011 M, concentration(NADP+) 0.00025 M, Vmax 1.933e-05 mol s^-1 g^-1
  Benzene dihydrodiol + NADP+ => NADPH + H+ + Catechol; tissue liver; pH 10, 25 °C; concentration(Benzene dihydrodiol) 0.0018 M, Km(NADP+) 1.5e-05 M
  Benzene dihydrodiol + NADP+ => NADPH + H+ + Catechol; tissue liver; pH 10, 25 °C; Km(Benzene dihydrodiol) 0.0051 M, concentration(NADP+) 0.00025 M
  Benzene dihydrodiol + NADP+ => Catechol + NADPH + H+; tissue liver; inhibited by Hexestrol; rate law Competitive inhibition; pH 10, 25 °C; Ki(Hexestrol) 8e-07 M, concentration(Benzene dihydrodiol) 0.0018 M, concentration(NADP+) 0.00025 M
Mus musculus: 3(or 17)alpha-hydroxysteroid dehydrogenase (EC 1.1.1.209), Akr1c21 (Q91WR5). Source: Characterization of two isoforms of mouse 3(17)alpha-hydroxysteroid dehydrogenases of the aldo-keto reductase family (PMID 15577209).
  NADP+ + Benzene dihydrodiol => NADPH + Catechol + H+; tissue kidney; rate law Michaelis-Menten; recombinant; pH 7, 25 °C; kcat/Km(Benzene dihydrodiol) 333.3 M^-1 s^-1, kcat 0.6333 s^-1, concentration(NADP+) 0.00025 M, Km(Benzene dihydrodiol) 0.00191 M
  Benzene dihydrodiol + NADP+ => H+ + NADPH + Catechol; tissue kidney; rate law Michaelis-Menten; recombinant; pH 7, 25 °C; kcat/Km(Benzene dihydrodiol) 833.3 M^-1 s^-1, kcat 1.033 s^-1, Km(Benzene dihydrodiol) 0.00124 M, concentration(NADP+) 0.00025 M
Mus musculus: 3alpha-hydroxysteroid dehydrogenase (B-specific) (EC 1.1.1.50). Source: Purification and characterization of NADP+-dependent 3 alpha-hydroxysteroid dehydrogenase from mouse liver cytosol (PMID 3170514).
  Benzene dihydrodiol + NADP+ => NADPH + H+ + Catechol; tissue liver; rate law Michaelis-Menten; pH 9.5, 25 °C; concentration(NADP+) 0.00025 M, Vmax 3.517e-05 mol s^-1 g^-1, Vmax/Km(Benzene dihydrodiol) 0.005167 katal M^-1 g^-1, Km(Benzene dihydrodiol) 0.0067 M
Mus musculus: trans-1,2-dihydrobenzene-1,2-diol dehydrogenase (EC 1.3.1.20). Source: Purification of mouse liver benzene dihydrodiol dehydrogenases (PMID 6401153).
  Benzene dihydrodiol + NADP+ => NADPH + Catechol + H+; tissue liver; pH 9.5, 25 °C; Vmax 6.5e-05 mol s^-1 g^-1, Km(Benzene dihydrodiol) 0.00032 M, Km(NADP+) 1.7e-05 M
  Benzene dihydrodiol + NADP+ => NADPH + H+ + Catechol; tissue liver; pH 9.5, 25 °C; Vmax 4e-05 mol s^-1 g^-1, Km(Benzene dihydrodiol) 0.0053 M, Km(NADP+) 3.2e-06 M
  NADP+ + Benzene dihydrodiol => NADPH + H+ + Catechol; tissue liver; pH 9.5, 25 °C; Km(NADP+) 1.08e-05 M, Vmax 3.167e-05 mol s^-1 g^-1, Km(Benzene dihydrodiol) 0.0017 M
  Benzene dihydrodiol + NADP+ => NADPH + Catechol + H+; tissue liver; pH 9.5, 25 °C; Vmax 2.667e-05 mol s^-1 g^-1, Km(NADP+) 8.5e-06 M, Km(Benzene dihydrodiol) 0.0018 M
Rattus norvegicus: 3alpha-hydroxysteroid dehydrogenase (A-specific) (EC 1.1.1.213), Akr1c9 (P23457). Source: Overexpression and mutagenesis of the cDNA for rat liver 3 alpha-hydroxysteroid/dihydrodiol dehydrogenase. Role of cysteines and tyrosines in catalysis (PMID 8175784).
  Benzene dihydrodiol + NADP+ => NADPH + H+ + Catechol; tissue liver; rate law Ordered Bi Bi; recombinant; pH 9, 25 °C; concentration(NADP+) 0.0023 M, kcat/Km(Benzene dihydrodiol) 833.3 M^-1 s^-1, Km(Benzene dihydrodiol) 0.0014 ± 0.00022 M, kcat 1.18 ± 0.1117 s^-1, concentration(Benzene dihydrodiol) 0.00013 to 0.00147 M
  Benzene dihydrodiol + NADP+ => H+ + NADPH + Catechol; tissue liver; rate law Ordered Bi Bi; pH 9, 25 °C; concentration(NADP+) 0.0023 M, concentration(Benzene dihydrodiol) 0.00013 to 0.00147 M, kcat 1.7 ± 0.15 s^-1, Km(Benzene dihydrodiol) 0.0014 ± 0.0002 M, kcat/Km(Benzene dihydrodiol) 1167 M^-1 s^-1
Rattus norvegicus: 3alpha-hydroxysteroid dehydrogenase (B-specific) (EC 1.1.1.50). Source: Purification and properties of a 3 alpha-hydroxysteroid dehydrogenase of rat liver cytosol and its inhibition by anti-inflammatory drugs (PMID 6435601).
  NADP+ + Benzene dihydrodiol => NADPH + H+ + Catechol; tissue liver; pH 9, 25 °C; concentration(NADP+) 0.0023 M, Vmax/Km(Benzene dihydrodiol) 0.007817 l g^-1 s^-1, concentration(Benzene dihydrodiol) 7.3e-05 to 0.00146 M, Km(Benzene dihydrodiol) 0.001164 ± 0.000197 M, Vmax 9.1e-06 ± 9e-07 mol s^-1 g^-1
Rattus norvegicus: trans-1,2-dihydrobenzene-1,2-diol dehydrogenase (EC 1.3.1.20). Source: Identity of dihydrodiol dehydrogenase and 3 alpha-hydroxysteroid dehydrogenase in rat but not in rabbit liver cytosol (PMID 6202552).
  Benzene dihydrodiol + NADP+ => NADPH + Catechol + H+; tissue liver; inhibited by Medroxyprogesterone acetate; rate law Mixed inhibition; pH 9, 37 °C; concentration(Medroxyprogesterone acetate) 0 to 2e-07 M, Ki(Medroxyprogesterone acetate) 1.1e-07 M, Ki(Medroxyprogesterone acetate) 4e-08 M, concentration(NADP+) 0.0023 M, concentration(Benzene dihydrodiol) 0.001 to 0.009 M
Rattus norvegicus: trans-1,2-dihydrobenzene-1,2-diol dehydrogenase (EC 1.3.1.20). Source: Rat liver cytoplasmic dihydrodiol dehydrogenase. Purification to apparent homogeneity and properties (PMID 7430089).
  NADP+ + Benzene dihydrodiol => NADPH + Catechol + H+; tissue liver; pH 9, 37 °C; concentration(Benzene dihydrodiol) 0 to 0.0018 M, Vmax 0.0001112 mol s^-1 g^-1, concentration(NADP+) 0 to 0.0023 M, Km(Benzene dihydrodiol) 0.0022 M, Km(NADP+) 7.7e-06 M
Sus scrofa: trans-1,2-dihydrobenzene-1,2-diol dehydrogenase (EC 1.3.1.20), DHDH (Q9TV69). Source: Inhibition of dimeric dihydrodiol dehydrogenases of rabbit and pig lens by ascorbic acid (PMID 2018468).
  NADP+ + Benzene dihydrodiol => H+ + NADPH + Catechol; tissue lens; rate law Sequential Bi Bi; pH 7.5, 25 °C; Km(Benzene dihydrodiol) 0.00024 ± 3e-05 M, Ki(NADP+) 1.28e-05 ± 1.9e-06 M, Km(NADP+) 2.6e-06 ± 2e-07 M, concentration(NADP+) 2.5e-06 to 2e-05 M, concentration(Benzene dihydrodiol) 0.0002 to 0.001 M, Vmax 9.333e-06 ± 1e-06 mol s^-1 g^-1
  NADP+ + Benzene dihydrodiol => NADPH + H+ + Catechol; tissue lens; inhibited by Cibacron blue 3GA; rate law Competitive inhibition; pH 7.5, 25 °C; concentration(NADP+) 2.6e-06 to 2.6e-05 M, concentration(Benzene dihydrodiol) 0.0018 M, Ki(Cibacron blue 3GA) 5.6e-06 M
  Benzene dihydrodiol + NADP+ => H+ + NADPH + Catechol; tissue lens; inhibited by Cibacron blue 3GA; rate law Noncompetitive inhibition; pH 7.5, 25 °C; Ki(Cibacron blue 3GA) 4.3e-05 M, concentration(Benzene dihydrodiol) 6e-05 to 0.0012 M, concentration(NADP+) 0.00025 M, Ki(Cibacron blue 3GA) 5.1e-05 M
  NADP+ + Benzene dihydrodiol => Catechol + NADPH + H+; tissue lens; inhibited by L-Ascorbate; rate law Uncompetitive inhibition; pH 7.5, 25 °C; concentration(Benzene dihydrodiol) 0.0018 M, Ki(L-Ascorbate) 0.000127 M, concentration(NADP+) 2.6e-06 to 2.6e-05 M
  NADP+ + Benzene dihydrodiol => Catechol + NADPH + H+; tissue lens; inhibited by L-Ascorbate; rate law Competitive inhibition; pH 7.5, 25 °C; concentration(NADP+) 0.00025 M, concentration(Benzene dihydrodiol) 6e-05 to 0.0012 M, Ki(L-Ascorbate) 6.9e-05 M
  NADP+ + Benzene dihydrodiol => H+ + NADPH + Catechol; tissue lens; inhibited by Isoascorbate; rate law Uncompetitive inhibition; pH 7.5, 25 °C; concentration(NADP+) 2.6e-06 to 2.6e-05 M, Ki(Isoascorbate) 4.4e-05 M, concentration(Benzene dihydrodiol) 0.0018 M
  Benzene dihydrodiol + NADP+ => H+ + NADPH + Catechol; tissue lens; inhibited by Isoascorbate; rate law Competitive inhibition; pH 7.5, 25 °C; Ki(Isoascorbate) 7.3e-06 M, concentration(NADP+) 0.00025 M, concentration(Benzene dihydrodiol) 6e-05 to 0.0012 M